MNXR204726: reaction in the MetaNetX namespace

Reaction: (6Z,9Z,12Z,15Z,18Z)-tetracosapentaenoyl-CoA (MNXM1103884) + diphosphate (MNXM11) + AMP (MNXM728294) = tetracosapentaenoic acid, n-6 (MNXM1560767) + ATP (MNXM3) + CoA (MNXM727276)
Mass and charge balanced.
Compounds:
- (6Z,9Z,12Z,15Z,18Z)-tetracosapentaenoyl-CoA (MNXM1103884; chebi:74084), C45H68N7O17P3S, charge -4, SMILES CCCCC/C=C\C/C=C\C/C=C\C/C=C\C/C=C\CCCCC(=O)SCCNC(=O)CCNC(=O)[C@H](O)C(C)(C)COP(=O)([O-])OP(=O)([O-])OC[C@H]1O[C@@H](N2C=NC3=C2N=CN=C3N)[C@H](O)[C@@H]1OP(=O)([O-])[O-]
- diphosphate (MNXM11; chebi:33019), HO7P2, charge -3, SMILES [H]OP(=O)([O-])OP(=O)([O-])[O-]
- AMP (MNXM728294; chebi:456215), C10H12N5O7P, charge -2, SMILES NC1=NC=NC2=C1N=CN2[C@@H]1O[C@H](COP(=O)([O-])[O-])[C@@H](O)[C@H]1O
- tetracosapentaenoic acid, n-6 (MNXM1560767; vmhM:tetpent6), C24H37O2, charge -1, SMILES CCCCCC=CCC=CCC=CCC=CCC=CCCCCC(=O)[O-]
- ATP (MNXM3; chebi:30616), C10H12N5O13P3, charge -4, SMILES NC1=NC=NC2=C1N=CN2[C@@H]1O[C@H](COP(=O)([O-])OP(=O)([O-])OP(=O)([O-])[O-])[C@@H](O)[C@H]1O
- CoA (MNXM727276; chebi:57287), C21H32N7O16P3S, charge -4, SMILES CC(C)(COP(=O)([O-])OP(=O)([O-])OC[C@H]1O[C@@H](N2C=NC3=C2N=CN=C3N)[C@H](O)[C@@H]1OP(=O)([O-])[O-])[C@@H](O)C(=O)NCCC(=O)NCCS

The same reaction in each source database:
- VMH FACOAL245_1: ATP + Coenzyme A + tetracosapentaenoic acid, n-6 => AMP + Diphosphate + tetracosapentaenoyl coenzyme A, n-6
- VMH RE3160R: ATP + Coenzyme A + tetracosapentaenoic acid, n-6 => AMP + Diphosphate + tetracosapentaenoyl coenzyme A, n-6
